2-keto-4-pentenoate hydratase (mhpD, b0350, UniProt P77608); also called 2-hydroxypentadienoic acid hydratase

Organism: Escherichia coli K-12 MG1655
EC: 4.2.1.80
General function: Involved in catalytic activity
Specific function: Catalyzes the conversion of 2-hydroxypentadienoic acid (enolic form of 2-oxopent-4-enoate) to 4-hydroxy-2-ketopentanoic acid

Reactions
4-Carboxy-4-hydroxy-2-oxoadipate <=> 4-Carboxy-2-oxo-3-hexenedioate + Water
2-oxopent-4-enoate + 2-Hydroxy-2,4-pentadienoate => Water + 4-hydroxy-2-oxopentanoate + 4-Hydroxy-2-oxopentanoate

Pathways
2-Oxopent-4-enoate metabolism (PW001890); 2-Oxopent-4-enoate metabolism 2 (PW002035); Collection of Reactions without pathways (PW001891); Phenylalanine metabolism (PW000921)

Metabolites
2-Hydroxy-2,4-pentadienoate; 2-Hydroxy-cis-hex-2,4-dienoate; 4-Carboxy-4-hydroxy-2-oxoadipate; 4-Hydroxy-2-oxohexanoic acid; 4-Hydroxy-2-oxopentanoate; Water

Gene Ontology
Function: catalytic activity
Process: metabolic process

References
PMID 9278503, PMID 9098055, PMID 16738553, PMID 9492273